MNXR161767: Phospholipid: diacylglycerol acyltransferase (14:0/14:0/16:1(9Z))

Reaction: Phosphatidylethanolamine(18:1(9Z)/16:1(9Z)) (MNXM1093877) + 1,2 ditetradecanoylglycerol (MNXM2902) = Triacylglycerol (14:0/14:0/16:1(9Z)) (MNXM1094158) + 1-Oleoylglycerophosphoethanolamine (Delta 9) (MNXM9584)
Not balanced or not checked.
Compounds:
- Phosphatidylethanolamine(18:1(9Z)/16:1(9Z)) (MNXM1093877; biggM:pe1819Z1619Z)
- 1,2 ditetradecanoylglycerol (MNXM2902; chebi:83320), C31H60O5, charge 0, SMILES CCCCCCCCCCCCCC(=O)OCC(CO)OC(=O)CCCCCCCCCCCCC
- Triacylglycerol (14:0/14:0/16:1(9Z)) (MNXM1094158; biggM:tag1401401619Z)
- 1-Oleoylglycerophosphoethanolamine (Delta 9) (MNXM9584; biggM:peole_hs), C23H46NO7P, charge 0, SMILES CCCCCCCC/C=C/CCCCCCCC(=O)OCC(O)COP(=O)(O)OCCN

The same reaction in each source database:
- BiGG PLDAGAT_MYRS_MYRS_HDE_PE_13_c (Phospholipid: diacylglycerol acyltransferase (14:0/14:0/16:1(9Z))): 1-Acyl-sn-glycero-3-phosphoethanolamine (n-C18:1) + Triacylglycerol (14:0/14:0/16:1(9Z)) = 1,2-Diacyl-sn-glycerol (ditetradecanoyl, n-C14:0) + Phosphatidylethanolamine(18:1(9Z)/16:1(9Z))
